MNXR186715: peptide-O-fucosyltransferase

Reaction: GDP + a [protein]-3-O-alpha-L-fucosyl-L-serine + 2 H(+) = GDP-beta-L-fucose + Protein-L-serines
Mass and charge balanced.
Compounds:
- GDP (MNXM1103285; chebi:58189), C10H12N5O11P2, charge -3, SMILES NC1=NC2=C(N=CN2[C@@H]2O[C@H](COP(=O)([O-])OP(=O)([O-])[O-])[C@@H](O)[C@H]2O)C(=O)N1
- a [protein]-3-O-alpha-L-fucosyl-L-serine (MNXM18899; metacycM:L-fucose-protein-serine), C9H15NO6*2, charge 0, SMILES [*]N[C@@H](CO[C@@H]1O[C@@H](C)[C@@H](O)[C@@H](O)[C@@H]1O)C([*])=O
- H(+) (MNXM1; mnx:PROTON), H, charge 1, SMILES [H+]
- GDP-beta-L-fucose (MNXM1364176; chebi:57273), C16H23N5O15P2, charge -2, SMILES C[C@@H]1O[C@H](OP(=O)([O-])OP(=O)([O-])OC[C@H]2O[C@@H](N3C=NC4=C3N=C(N)NC4=O)[C@H](O)[C@@H]2O)[C@@H](O)[C@H](O)[C@@H]1O
- Protein-L-serines (MNXM680861; seedM:cpd27943), C3H6NO2*2, charge 1, SMILES [*][NH2+][C@@H](CO)C([*])=O
EC numbers: 2.4.1.221 (peptide-O-fucosyltransferase)

The same reaction in each source database:
- ModelSEED rxn46155: GDP-beta-L-fucose + Protein-L-serines = GDP + L-fucose-protein-serine
